Organism: Homo sapiens
Assembly: Heterotetramer

Components:
1. RBX1 (E3 ubiquitin-protein ligase RBX1, UniProt P62877), 1 copy
2. CUL4B (Cullin-4B, UniProt Q13620), 1 copy
3. DDB1 (DNA damage-binding protein 1, UniProt Q16531), 1 copy
4. DCAF6 (DDB1- and CUL4-associated factor 6, UniProt Q58WW2), 1 copy

EC: 2.3.2.27
Reactome: R-HSA-976149
PDB structures: 3I7O
Evidence: biological system reconstruction evidence based on inference from background scientific knowledge used in manual assertion (ECO:0005547)
References: PMID 15784617, PMID 28212551

Complex: CRL4-DCAF6 E3 ubiquitin ligase complex, CUL4B variant
Complex Portal accession: CPX-2804
Also called: CRL4(DCAF6)

E3 ubiquitin ligase which catalyzes the transfer of ubiquitin from an E2 enzyme to a substrate bound to a substrate receptor DCAF6. The complex is active in nuclear receptor homeostasis.

Properties: The cullin protein (CUL4A/B) acts as an assembly factor that provides a scaffold for assembly of a RING box-domain protein (RBX1), the adaptor protein (DDB1) and a substrate receptor known as a DCAFs (DDB1 and Cullin4-Associated Factor) recruited by DDB1 which in turn recognize specific substrate proteins for ubiquitination. DDB1 uses one of its three beta-propeller domains to anchor to the N-terminal region of CUL4 whilst the other two form an interwoven double-propeller U-shaped fold which provide a binding surface for DCAF proteins.

Gene Ontology: Cul4A-RING E3 ubiquitin ligase complex (GO:0031464); ubiquitin binding (GO:0043130); ubiquitin protein ligase activity (GO:0061630)